SWC4 (SGD:S000003234)
GO-CAM causal activity model. Organism: Saccharomyces cerevisiae S288C.

Annotated activities:
- SWC4 acts in chromatin remodeling [PMID 14645854]
- SWC4 acts in DNA repair [PMID 16135807]
- SWC4 acts in chromosome organization [PMID 18439903]
- SWC4 has protein binding; input YAF9 [PMID 15302830]
Other statements:
- SWC4 (located in nucleus) [PMID 14690591]
- SWC4 (part of NuA4 histone acetyltransferase complex) [PMID 15485911]
- SWC4 (part of Swr1 complex) [PMID 14690608]